MetaCyc pathway: dissimilatory sulfate reduction II (to thiosulfate)

6 reactions in ModelSEED biochemistry, ordered through shared intermediates.

1. rxn19910 | bisulfite reductase | 3 H2O + Trithionate + Acceptor <=> 3 Sulfite + Donor-H2 | EC 1.8.99.3
2. rxn19074 | adenylyl-sulfate reductase | AMP + 2 H+ + Sulfite + Acceptor <=> APS + Donor-H2 | EC 1.8.99.2
3. rxn00379 | ATP:sulfate adenylyltransferase | PPi + APS => ATP + Sulfate + H+ | EC 2.7.7.4; dG'0 -11.3 +/- 0.5 kcal/mol (openTECR)
4. rxn48361 | unnamed reaction | Trithionate + Donor-H2 <=> H+ + Sulfite + H2S2O3 + Acceptor
5. rxn20677 | R186-RXN.c | Sulfite + Trithionate + Donor-H2 <=> H2S2O3 + Acceptor
6. rxn46249 | unnamed reaction | 3 H2O + H2S2O3 + 2 Acceptor <=> 3 H+ + 2 Sulfite + 2 Donor-H2

Classes: Dissimilatory Sulfate Reduction; Anaerobic Respiration; ; Sulfur Compound Metabolism; Inorganic Nutrient Metabolism; Generation of Precursor Metabolite and Energy; Degradation/Utilization/Assimilation

Contains: sulfite oxidation III